Age-Related Decrease in Proteasome Expression Contributes to Defective NFKB Activation during Hepatic Ischemia/Reperfusion
Age-Related Decrease in Proteasome Expression Contributes to Defective NF-κB Activation during Hepatic Ischemia/Reperfusion. Nadine Huber, et al. Hepatology. ;49(5):1718-1728. PMC2695826, F2

Ingenuity pathway analysis identified two networks of genes down regulated in response to 90 minutes of ischemia in aged mouse liver. (A) Network 1 shows 6 differentially expressed focus genes involved in the proteasome ubiquitin pathway which include proteasome subunit, alpha type (PSMA) 1, 4, 5, and 7; cytoplasmic FMR1 interacting protein 1 (CYFIP1); and ring finger protein 14 (RNF14). (B) Network 2 classified 14 differentially expressed focus genes involved in the proteasome ubiquitinylation pathway. Proteasome 26S subunit, non- ATPase (PSMD) 2, 4, 7, 10, 11, 12 and 14; N-myc (and STAT) interactor (NMI); histidyl-tRNA synthetase (HARS); proteasome subunit, alpha type 2 (PSMA2); proteasome 26S subunit, non-ATPase (PSMD) 3 and 6; eukaryotic translation initiation factor 3, subunit E (EIF3S6); and COP9 (constitutive photomorphogenic) homolog, subunit 6 (Arabidopsis thaliana) (COPS6).

Possible Homo sapiens genes, matched automatically to the figure's text: GUSB, RAN, RNF14
